Organism: Homo sapiens

Regulation collected from pathway and interaction resources:
Binding partners, no direction known: NUBP2 [HINT, IntAct; PMID 18573874, 33961781]

Intercellular roles and location: intracellular

Target: NUBP1
Identifier: P53384
Protein name: Cytosolic Fe-S cluster assembly factor NUBP1